RHEA:71219: nitrate(out) + 2 Na(+)(out) = nitrate(in) + 2 Na(+)(in)

Left side:
- nitrate (outside): CHEBI:17632; formula NO3, charge -1; SMILES O=[N+]([O-])[O-]
- 2 x Na(+) [sodium(1+)] (outside): CHEBI:29101; formula Na, charge 1; SMILES [Na+]
Right side:
- nitrate (inside): CHEBI:17632; formula NO3, charge -1; SMILES O=[N+]([O-])[O-]
- 2 x Na(+) [sodium(1+)] (inside): CHEBI:29101; formula Na, charge 1; SMILES [Na+]
Reaction SMILES (left to right): O=[N+]([O-])[O-].[Na+].[Na+]>>O=[N+]([O-])[O-].[Na+].[Na+]
Status: approved, transport across a membrane, chemically balanced.

Enzymes curated in Swiss-Prot (3 proteins, 3 organisms):
- Homo sapiens (Human): SLC5A5, Sodium/iodide cotransporter (Q92911; experimental; PMID:12488351)
- Rattus norvegicus (Rat): Slc5a5, Sodium/iodide cotransporter (Q63008; experimental; PMID:9341168)
- Mus musculus (Mouse): Slc5a5, Sodium/iodide cotransporter (Q99PN0; by similarity)

Literature: PMID:9341168
